# Meperidine Predicted Metabolism Pathway (SMP0174660, PW176338)

Organism: Homo sapiens
Category: Metabolic

## Summary
Metabolites of sildenafil are predicted with biotransformer.

## Proteins
Cytochrome P450 3A4 (CYP3A4, P08684)

## Compounds and other labels in the diagram
Liver; Meperidine

## References
PMID 35536252, PMID 11181494, PMID 3460094, PMID 3267210